Relations of Homo sapiens CTNNB1 in NCI Pathway Interaction Database, through Pathway Commons
The pairs below are inferred automatically from reactions and complexes. Any citations are for those, not for the pair itself.

CTNNB1 has its state changed by RANBP3 [PMID 15684397, 16314428].
CTNNB1 has its transport controlled by RANBP3 [PMID 15684397, 16314428].